# CLLU1
Organism: Homo sapiens
Identifier: Q5K131
Protein name: Chronic lymphocytic leukemia up-regulated protein 1

Regulation collected from pathway and interaction resources:
- FOXP3 (Forkhead box protein P3) regulates transcription of CLLU1 [HTRIdb; PMID 20554955]

Intercellular roles and location: intracellular, transmembrane